# MYOG (myogenin)

Organism: Homo sapiens
Source: CollecTRI2
Regulator class: DNA-binding transcription factor
Content: signed links from curated resources and from text mining of abstracts (ExTRI2); counts in brackets are statements of an increase or a decrease

Activated targets (63):
- PDGFA (platelet derived growth factor subunit A): ExTRI2; PMID 11060232
- ACACB (acetyl-CoA carboxylase beta): ExTRI2, HTRI, TRRUST, GOA, DoRothEA_A (2 up, 0 down); PMID 11076940
- HJV (hemojuvelin BMP co-receptor): ExTRI2, GEREDB (2 up, 0 down); PMID 20858542
- TNNC1 (troponin C1, slow skeletal and cardiac type): ExTRI2; PMID 8114720
- NPPA (natriuretic peptide A): ExTRI2, GEREDB, NTNU Curated (3 up, 0 down); PMID 20384792, 18037434
- NOG (noggin): ExTRI2 (2 up, 0 down); PMID 29559302, 22621191
- IGF2 (insulin like growth factor 2): ExTRI2; PMID 7479901
- MEF2C (myocyte enhancer factor 2C): ExTRI2, GEREDB (6 up, 0 down); PMID 10617583, 12135755
- MTPN (myotrophin): ExTRI2 (2 up, 0 down); PMID 18037434, 19502558
- ZFP62 (ZFP62 zinc finger protein): ExTRI2; PMID 8808410
- MYH14 (myosin heavy chain 14): ExTRI2; PMID 19372547
- MYL4 (myosin light chain 4): ExTRI2, NTNU Curated (2 up, 0 down); PMID 7623850, 2311584
- MYH7 (myosin heavy chain 7): ExTRI2; PMID 35842589
- BGLAP (bone gamma-carboxyglutamate protein): ExTRI2; PMID 36576505
- CTNNA2 (catenin alpha 2): ExTRI2; PMID 26200109
- SYNE1 (spectrin repeat containing nuclear envelope protein 1): ExTRI2; PMID 34605406
- TNNI3 (troponin I3, cardiac type): ExTRI2; PMID 8413291
- MYRF (myelin regulatory factor): ExTRI2; PMID 12658448
- FST (follistatin): ExTRI2; PMID 25949788
- TPM2 (tropomyosin 2): GEREDB; PMID 11684685
- CAT (catalase): ExTRI2; PMID 8382796
- CAPN2 (calpain 2): ExTRI2; PMID 12559913
- BEX1 (brain expressed X-linked 1): ExTRI2; PMID 26586200
- HLA-C (major histocompatibility complex, class I, C): ExTRI2; PMID 19773579, 10797389, 12165680
- TNFRSF18 (TNF receptor superfamily member 18): ExTRI2; PMID 10798444
- MYOG (myogenin): TFactS, SIGNOR (2 up, 0 down); PMID 17194702
- EMD (emerin): ExTRI2; PMID 11269947
- MEF2A (myocyte enhancer factor 2A): ExTRI2 (2 up, 0 down); PMID 10617583, 1324403
- CHRNB1 (cholinergic receptor nicotinic beta 1 subunit): ExTRI2; PMID 10896880
- UCP2 (uncoupling protein 2): ExTRI2, GEREDB (2 up, 0 down); PMID 18047787
- S100B (S100 calcium binding protein B): ExTRI2; PMID 21130124
- MLC1 (modulator of VRAC current 1): ExTRI2; PMID 7589251, 2311584
- MYF6 (myogenic factor 6): ExTRI2, TFactS, SIGNOR, GEREDB (10 up, 1 down); PMID 7739551, 7852366, 2311584, 9056635, 9186058
- CSRP3 (cysteine and glycine rich protein 3): ExTRI2 (7 up, 0 down); PMID 18987887
- CELF1 (CUGBP Elav-like family member 1): ExTRI2, GOA (4 up, 0 down); PMID 17531403
- CTSB (cathepsin B): ExTRI2; PMID 12553720
- ART1 (ADP-ribosyltransferase 1): ExTRI2; PMID 18939989
- TRIM72 (tripartite motif containing 72): ExTRI2 (3 up, 0 down); PMID 20399744
- AGER (advanced glycosylation end-product specific receptor): ExTRI2, NTNU Curated (2 up, 0 down); PMID 22328527
- CKM (creatine kinase, M-type): ExTRI2, TFactS (11 up, 3 down); PMID 11861503, 1668275, 1341046, 9024793, 2163343, 12196028, 7589251, 24577092 and 7 more
- SMYD1 (SET and MYND domain containing 1): ExTRI2 (2 up, 0 down); PMID 19783823, 30577454
- SCN5A (sodium voltage-gated channel alpha subunit 5): GEREDB; PMID 10075715
- TRIM63 (tripartite motif containing 63): ExTRI2, GEREDB (3 up, 0 down); PMID 20887891, 21465538, 34276308
- DES (desmin): ExTRI2, SIGNOR, GEREDB, Pavlidis2021 (7 up, 0 down); PMID 25653159, 8276797, 8062833, 8382796
- ITGA7 (integrin subunit alpha 7): ExTRI2, SIGNOR (3 up, 0 down); PMID 8798472
- FBXO32 (F-box protein 32): ExTRI2, GEREDB (5 up, 0 down); PMID 20887891, 21465538, 34276308, 26759025
- SGCA (sarcoglycan alpha): Pavlidis2021; PMID 25091331
- SCN4A (sodium voltage-gated channel alpha subunit 4): ExTRI2; PMID 10075715
- MYOD1 (myogenic differentiation 1): ExTRI2, NTNU Curated (11 up, 0 down); PMID 20978076, 10617583, 33465133, 1691195, 22235349, 7532173, 24554430, 2546677 and 4 more
- GJD4 (gap junction protein delta 4): ExTRI2; PMID 19129462
- IFNG (interferon gamma): ExTRI2; PMID 31069533
- AKAP6 (A-kinase anchoring protein 6): ExTRI2 (3 up, 0 down); PMID 26563778, 34605406
- ATP2A3 (ATPase sarcoplasmic/endoplasmic reticulum Ca2+ transporting 3): ExTRI2; PMID 9989334
- MYH1 (myosin heavy chain 1): ExTRI2; PMID 24055422
- ACHE (acetylcholinesterase (Yt blood group)): ExTRI2 (2 up, 0 down); PMID 11279154
- SP7 (Sp7 transcription factor): ExTRI2; PMID 36576505
- TTR (transthyretin): ExTRI2; PMID 23717457
- MYEF2 (myelin expression factor 2): TRRUST; PMID 1656214
- MEGF10 (multiple EGF like domains 10): ExTRI2 (4 up, 0 down); PMID 25044114
- CDKN1A (cyclin dependent kinase inhibitor 1A): ExTRI2, SIGNOR, GEREDB (2 up, 3 down); PMID 25211658, 16351709, 7863329
- UCP3 (uncoupling protein 3): ExTRI2, GEREDB (2 up, 0 down); PMID 18047787
- TCAP (titin-cap): ExTRI2 (2 up, 0 down); PMID 35149920, 21305318
- POU3F4 (POU class 3 homeobox 4): ExTRI2; PMID 8900043

Repressed targets (25):
- IGFBP3 (insulin like growth factor binding protein 3): ExTRI2; PMID 12450627
- HDAC9 (histone deacetylase 9): ExTRI2; PMID 19109424
- CHRNA4 (cholinergic receptor nicotinic alpha 4 subunit): ExTRI2; PMID 16361705, 16443371, 11877392
- DACH2 (dachshund family transcription factor 2): ExTRI2; PMID 19109424
- PRKAA1 (protein kinase AMP-activated catalytic subunit alpha 1): ExTRI2; PMID 23926128
- PRIMA1 (proline rich membrane anchor 1): ExTRI2; PMID 17324938
- TTC39C (tetratricopeptide repeat domain 39C): ExTRI2; PMID 31188487
- CCNE2 (cyclin E2): ExTRI2; PMID 22235349
- FOS (Fos proto-oncogene, AP-1 transcription factor subunit): ExTRI2, NTNU Curated (0 up, 2 down); PMID 7698311
- AASS (aminoadipate-semialdehyde synthase): ExTRI2 (2 up, 1 down); PMID 24055422
- SLC2A4 (solute carrier family 2 member 4): ExTRI2; PMID 15817884
- CAST (calpastatin): ExTRI2 (0 up, 2 down); PMID 16997608
- SLC2A3 (solute carrier family 2 member 3): GEREDB; PMID 9385445
- NUP62 (nucleoporin 62): ExTRI2; PMID 36499650
- ATP2A1 (ATPase sarcoplasmic/endoplasmic reticulum Ca2+ transporting 1): ExTRI2, GEREDB (0 up, 2 down); PMID 9405285
- ID2 (inhibitor of DNA binding 2): ExTRI2; PMID 30066954
- VGLL2 (vestigial like family member 2): GEREDB; PMID 19833199
- NFE2L2 (NFE2 like bZIP transcription factor 2): ExTRI2; PMID 36499650
- CXCR4 (C-X-C motif chemokine receptor 4): ExTRI2; PMID 30814518
- HDAC5 (histone deacetylase 5): ExTRI2 (1 up, 1 down); PMID 23926128
- MYF5 (myogenic factor 5): ExTRI2 (1 up, 1 down); PMID 8587605, 20442248, 10898959, 9216993
- CAV3 (caveolin 3): ExTRI2, GEREDB (3 up, 1 down); PMID 10835421, 17519233
- PAX7 (paired box 7): ExTRI2, GEREDB, NTNU Curated (0 up, 5 down); PMID 17548510, 22328527, 24554430
- CCND1 (cyclin D1): ExTRI2; PMID 22235349
- CHRNA2 (cholinergic receptor nicotinic alpha 2 subunit): ExTRI2; PMID 14751541

Targets with no sign in the literature, given a positive sign by the database's default rules (21):
- ABCB6 (ATP binding cassette subfamily B member 6 (LAN blood group)): ExTRI2; PMID 8798647
- BARX2 (BARX homeobox 2): ExTRI2, NTNU Curated; PMID 12486129
- CHRNG (cholinergic receptor nicotinic gamma subunit): TFactS
- CLCN1 (chloride voltage-gated channel 1): ExTRI2; PMID 7961681
- EMB (embigin): ExTRI2; PMID 8900043
- FABP5 (fatty acid binding protein 5): ExTRI2; PMID 14656764
- FAP (fibroblast activation protein alpha): ExTRI2; PMID 28651595
- GDF5 (growth differentiation factor 5): ExTRI2; PMID 26483211
- GRP (gastrin releasing peptide): ExTRI2; PMID 28651595
- HPRT1 (hypoxanthine phosphoribosyltransferase 1): ExTRI2; PMID 10407678
- MUSK (muscle associated receptor tyrosine kinase): ExTRI2; PMID 16361705
- MYH6 (myosin heavy chain 6): ExTRI2; PMID 29331478
- NPHS1 (NPHS1 adhesion molecule, nephrin): ExTRI2; PMID 30389854
- PHOSPHO1 (phosphoethanolamine/phosphocholine phosphatase 1): ExTRI2; PMID 33140469
- PYGM (glycogen phosphorylase, muscle associated): ExTRI2; PMID 9590562
- TAS1R3 (taste 1 receptor member 3): ExTRI2; PMID 26545778
- TCEA3 (transcription elongation factor A3): ExTRI2; PMID 31158246
- TNC (tenascin C): ExTRI2; PMID 28651595
- TP73 (tumor protein p73): ExTRI2; PMID 16007124
- YBX1 (Y-box binding protein 1): ExTRI2; PMID 26279143
- ZNF106 (zinc finger protein 106): ExTRI2; PMID 15656981
